Curated lipid reactions of one Homo sapiens enzyme (SwissLipids):

- N-(tetracosanoyl)-sphing-4-enine + H2O => tetracosanoate + octadecasphing-4-enine [RHEA:41284]
- H2O + Ceramide (d18:1(4E)) => octadecasphing-4-enine + Fatty acids [RHEA:20857]
- H2O + Ceramide (d18:0) => octadecasphinganine + Fatty acids [RHEA:33552]
- N-(15Z-tetracosenoyl)-sphing-4-enine + H2O => (15Z)-tetracosenoate + octadecasphing-4-enine [RHEA:41268]

The entry described above is ACER1 (Alkaline ceramidase 1, Q8TDN7), Homo sapiens.